Curated chemical-gene interactions, Comparative Toxicogenomics Database (part 7 of 8)
Organism: Homo sapiens

- [Sodium Chloride co-treated with the compound] results in increased expression of and affects the localization of RPL7A protein (PMID 38598786)
- [the compound co-treated with Furaldehyde] results in increased expression of and affects the localization of RPL8 protein (PMID 38598786)
- [Sodium Chloride co-treated with the compound] results in increased expression of and affects the localization of RPL8 protein (PMID 38598786)
- [Sodium Chloride co-treated with the compound] results in increased expression of and affects the localization of RPL9 protein (PMID 38598786)
- [the compound co-treated with Furaldehyde] results in increased expression of and affects the localization of RPLP0 protein (PMID 38598786)
- [Sodium Chloride co-treated with the compound] results in decreased expression of RPLP1 protein (PMID 38598786)
- [Sodium Chloride co-treated with the compound] results in decreased expression of RPLP2 protein (PMID 38598786)
- [the compound co-treated with Furaldehyde] results in increased expression of and affects the localization of RPN1 protein (PMID 38598786)
- [Sodium Chloride co-treated with the compound] results in increased expression of and affects the localization of RPN1 protein (PMID 38598786)
- [Sodium Chloride co-treated with the compound] results in decreased expression of RPS10-NUDT3 protein (PMID 38598786)
- [Sodium Chloride co-treated with the compound] results in increased expression of and affects the localization of RPS10-NUDT3 protein (PMID 38598786)
- [Sodium Chloride co-treated with the compound] results in increased expression of and affects the localization of RPS11 protein (PMID 38598786)
- [Sodium Chloride co-treated with the compound] results in increased expression of and affects the localization of RPS12 protein (PMID 38598786)
- [the compound co-treated with Furaldehyde] results in increased expression of and affects the localization of RPS13 protein (PMID 38598786)
- [Sodium Chloride co-treated with the compound] results in decreased expression of RPS13 protein (PMID 38598786)
- [Sodium Chloride co-treated with the compound] results in increased expression of and affects the localization of RPS13 protein (PMID 38598786)
- [Sodium Chloride co-treated with the compound] results in increased expression of and affects the localization of RPS14 protein (PMID 38598786)
- [Sodium Chloride co-treated with the compound] results in increased expression of and affects the localization of RPS16 protein (PMID 38598786)
- [the compound co-treated with Furaldehyde] results in increased expression of and affects the localization of RPS18 protein (PMID 38598786)
- [Sodium Chloride co-treated with the compound] results in increased expression of and affects the localization of RPS18 protein (PMID 38598786)
- [the compound co-treated with Furaldehyde] results in increased expression of and affects the localization of RPS19 protein (PMID 38598786)
- [Sodium Chloride co-treated with the compound] results in decreased expression of RPS19 protein (PMID 38598786)
- [Sodium Chloride co-treated with the compound] results in increased expression of and affects the localization of RPS19 protein (PMID 38598786)
- [the compound co-treated with Furaldehyde] results in increased expression of and affects the localization of RPS2 protein (PMID 38598786)
- [Sodium Chloride co-treated with the compound] results in increased expression of and affects the localization of RPS2 protein (PMID 38598786)
- [Sodium Chloride co-treated with the compound] results in increased expression of and affects the localization of RPS20 protein (PMID 38598786)
- [Sodium Chloride co-treated with the compound] results in decreased expression of RPS21 protein (PMID 38598786)
- [Sodium Chloride co-treated with the compound] results in increased expression of and affects the localization of RPS21 protein (PMID 38598786)
- [Sodium Chloride co-treated with the compound] results in increased expression of and affects the localization of RPS24 protein (PMID 38598786)
- [Sodium Chloride co-treated with the compound] results in increased expression of and affects the localization of RPS25 protein (PMID 38598786)
- [the compound co-treated with Furaldehyde] results in increased expression of and affects the localization of RPS26 protein (PMID 38598786)
- [Sodium Chloride co-treated with the compound] results in increased expression of and affects the localization of RPS26 protein (PMID 38598786)
- [Sodium Chloride co-treated with the compound] results in decreased expression of RPS28 protein (PMID 38598786)
- [Sodium Chloride co-treated with the compound] results in increased expression of and affects the localization of RPS28 protein (PMID 38598786)
- [Sodium Chloride co-treated with the compound] results in increased expression of and affects the localization of RPS3 protein (PMID 38598786)
- [the compound co-treated with Furaldehyde] results in increased expression of and affects the localization of RPS3A protein (PMID 38598786)
- [Sodium Chloride co-treated with the compound] results in increased expression of and affects the localization of RPS3A protein (PMID 38598786)
- [Sodium Chloride co-treated with the compound] results in increased expression of and affects the localization of RPS4X protein (PMID 38598786)
- [the compound co-treated with Furaldehyde] results in increased expression of and affects the localization of RPS5 protein (PMID 38598786)
- [Sodium Chloride co-treated with the compound] results in increased expression of and affects the localization of RPS5 protein (PMID 38598786)
- [the compound co-treated with Furaldehyde] results in increased expression of and affects the localization of RPS6 protein (PMID 38598786)
- [Sodium Chloride co-treated with the compound] results in increased expression of and affects the localization of RPS6 protein (PMID 38598786)
- [Sodium Chloride co-treated with the compound] results in increased expression of and affects the localization of RPS6KA1 protein (PMID 38598786)
- [the compound co-treated with Furaldehyde] results in increased expression of and affects the localization of RPS7 protein (PMID 38598786)
- [Sodium Chloride co-treated with the compound] results in increased expression of and affects the localization of RPS7 protein (PMID 38598786)
- [the compound co-treated with Furaldehyde] results in increased expression of and affects the localization of RPS8 protein (PMID 38598786)
- [Sodium Chloride co-treated with the compound] results in increased expression of and affects the localization of RPS8 protein (PMID 38598786)
- [the compound co-treated with Furaldehyde] results in increased expression of and affects the localization of RPS9 protein (PMID 38598786)
- [Sodium Chloride co-treated with the compound] results in increased expression of and affects the localization of RPS9 protein (PMID 38598786)
- [Sodium Chloride co-treated with the compound] results in decreased expression of RPSA protein (PMID 38598786)
- [Sodium Chloride co-treated with the compound] results in increased expression of and affects the localization of RPSA protein (PMID 38598786)
- [Sodium Chloride co-treated with the compound] results in increased expression of and affects the localization of RRAS protein (PMID 38598786)
- [the compound co-treated with Furaldehyde] results in increased expression of and affects the localization of RRBP1 protein (PMID 38598786)
- [Sodium Chloride co-treated with the compound] results in decreased expression of RRBP1 protein (PMID 38598786)
- [the compound co-treated with Furaldehyde] results in increased expression of and affects the localization of RSL1D1 protein (PMID 38598786)
- [Sodium Chloride co-treated with the compound] results in increased expression of and affects the localization of RSL1D1 protein (PMID 38598786)
- [the compound co-treated with Furaldehyde] results in increased expression of and affects the localization of RSU1 protein (PMID 38598786)
- [Sodium Chloride co-treated with the compound] results in decreased expression of RSU1 protein (PMID 38598786)
- [Sodium Chloride co-treated with the compound] results in increased expression of and affects the localization of RSU1 protein (PMID 38598786)
- [Sodium Chloride co-treated with the compound] results in decreased expression of and affects the localization of RTCB protein (PMID 38598786)
- [Sodium Chloride co-treated with the compound] results in increased expression of and affects the localization of RTN4 protein (PMID 38598786)
- [Sodium Chloride co-treated with the compound] results in decreased expression of and affects the localization of RUVBL1 protein (PMID 38598786)
- [Sodium Chloride co-treated with the compound] results in decreased expression of and affects the localization of RUVBL2 protein (PMID 38598786)
- [Sodium Chloride co-treated with the compound] results in increased expression of and affects the localization of S100A10 protein (PMID 38598786)
- [Sodium Chloride co-treated with the compound] results in increased expression of and affects the localization of S100A11 protein (PMID 38598786)
- [Sodium Chloride co-treated with the compound] results in decreased expression of S100A13 protein (PMID 38598786)
- [Sodium Chloride co-treated with the compound] results in increased expression of and affects the localization of S100A13 protein (PMID 38598786)
- [the compound co-treated with Furaldehyde] results in decreased expression of and affects the localization of S100A16 protein (PMID 38598786)
- [the compound co-treated with Furaldehyde] results in decreased expression of and affects the localization of S100A6 protein (PMID 38598786)
- [Sodium Chloride co-treated with the compound] results in decreased expression of and affects the localization of S100A6 protein (PMID 38598786)
- [Sodium Chloride co-treated with the compound] results in decreased expression of S100A6 protein (PMID 38598786)
- [Sodium Chloride co-treated with the compound] results in decreased expression of and affects the localization of S100A9 protein (PMID 38598786)
- [the compound co-treated with Furaldehyde] results in decreased expression of and affects the localization of S100P protein (PMID 38598786)
- [Sodium Chloride co-treated with the compound] results in decreased expression of and affects the localization of S100P protein (PMID 38598786)
- [the compound co-treated with Furaldehyde] results in increased expression of and affects the localization of SAE1 protein (PMID 38598786)
- [Sodium Chloride co-treated with the compound] results in decreased expression of and affects the localization of SAMD9 protein (PMID 38598786)
- [Sodium Chloride co-treated with the compound] results in increased expression of SAMD9 protein (PMID 38598786)
- [Sodium Chloride co-treated with the compound] results in decreased expression of SARNP protein (PMID 38598786)
- [Sodium Chloride co-treated with the compound] results in increased expression of and affects the localization of SARNP protein (PMID 38598786)
- [Sodium Chloride co-treated with the compound] results in decreased expression of and affects the localization of SBDS protein (PMID 38598786)
- [Sodium Chloride co-treated with the compound] results in decreased expression of SBSN protein (PMID 38598786)
- [Furaldehyde co-treated with the compound] results in decreased expression of SCEL protein (PMID 38598786)
- [Sodium Chloride co-treated with the compound] results in decreased expression of and affects the localization of SCEL protein (PMID 38598786)
- [the compound co-treated with Furaldehyde] results in increased expression of and affects the localization of SCP2 protein (PMID 38598786)
- [Sodium Chloride co-treated with the compound] results in increased expression of and affects the localization of SCRIB protein (PMID 38598786)
- [Furaldehyde co-treated with the compound] results in increased expression of SDC1 protein (PMID 38598786)
- [Sodium Chloride co-treated with the compound] results in increased expression of and affects the localization of SDC1 protein (PMID 38598786)
- [Furaldehyde co-treated with the compound] results in increased expression of SDHA protein (PMID 38598786)
- [Sodium Chloride co-treated with the compound] results in increased expression of SDHA protein (PMID 38598786)
- [Sodium Chloride co-treated with the compound] results in increased expression of SDHB protein (PMID 38598786)
- [Sodium Chloride co-treated with the compound] results in decreased expression of and affects the localization of SEC16A protein (PMID 38598786)
- [Sodium Chloride co-treated with the compound] results in increased expression of SEC16A protein (PMID 38598786)
- [Furaldehyde co-treated with the compound] results in decreased expression of SEC23A protein (PMID 38598786)
- [Sodium Chloride co-treated with the compound] results in increased expression of and affects the localization of SEC23B protein (PMID 38598786)
- [Sodium Chloride co-treated with the compound] results in increased expression of and affects the localization of SEC23IP protein (PMID 38598786)
- [the compound co-treated with Furaldehyde] results in decreased expression of and affects the localization of SEC24B protein (PMID 38598786)
- [Sodium Chloride co-treated with the compound] results in increased expression of and affects the localization of SEC24B protein (PMID 38598786)
- [Sodium Chloride co-treated with the compound] results in decreased expression of SEC24C protein (PMID 38598786)
- [Sodium Chloride co-treated with the compound] results in increased expression of and affects the localization of SEC24C protein (PMID 38598786)
- [Furaldehyde co-treated with the compound] results in decreased expression of SEC31A protein (PMID 38598786)
- [Sodium Chloride co-treated with the compound] results in increased expression of and affects the localization of SEC61A1 protein (PMID 38598786)
- [Sodium Chloride co-treated with the compound] results in increased expression of and affects the localization of SEC61B protein (PMID 38598786)
- [Sodium Chloride co-treated with the compound] results in decreased expression of SEPTIN11 protein (PMID 38598786)
- [Sodium Chloride co-treated with the compound] results in increased expression of and affects the localization of SEPTIN11 protein (PMID 38598786)
- [Sodium Chloride co-treated with the compound] results in increased expression of and affects the localization of SEPTIN2 protein (PMID 38598786)
- [the compound co-treated with Furaldehyde] results in increased expression of and affects the localization of SEPTIN9 protein (PMID 38598786)
- [Sodium Chloride co-treated with the compound] results in increased expression of and affects the localization of SEPTIN9 protein (PMID 38598786)
- [Furaldehyde co-treated with the compound] results in decreased expression of SERBP1 protein (PMID 38598786)
- [the compound co-treated with Furaldehyde] results in increased expression of and affects the localization of SERBP1 protein (PMID 38598786)
- [Sodium Chloride co-treated with the compound] results in decreased expression of SERBP1 protein (PMID 38598786)
- [Sodium Chloride co-treated with the compound] results in increased expression of and affects the localization of SERBP1 protein (PMID 38598786)
- [the compound co-treated with Furaldehyde] results in increased expression of and affects the localization of SERPINB1 protein (PMID 38598786)
- [Sodium Chloride co-treated with the compound] results in decreased expression of and affects the localization of SERPINB1 protein (PMID 38598786)
- [Sodium Chloride co-treated with the compound] results in decreased expression of SERPINB1 protein (PMID 38598786)
- [Furaldehyde co-treated with the compound] results in decreased expression of SERPINB13 protein (PMID 38598786)
- [the compound co-treated with Furaldehyde] results in increased expression of and affects the localization of SERPINB13 protein (PMID 38598786)
- [Sodium Chloride co-treated with the compound] results in decreased expression of SERPINB13 protein (PMID 38598786)
- [Sodium Chloride co-treated with the compound] results in decreased expression of SERPINB2 protein (PMID 38598786)
- [Sodium Chloride co-treated with the compound] results in increased expression of and affects the localization of SERPINB2 protein (PMID 38598786)
- [the compound co-treated with Furaldehyde] results in increased expression of and affects the localization of SERPINB3 protein (PMID 38598786)
- [Sodium Chloride co-treated with the compound] results in decreased expression of SERPINB3 protein (PMID 38598786)
- [Furaldehyde co-treated with the compound] results in decreased expression of SERPINB5 protein (PMID 38598786)
- [the compound co-treated with Furaldehyde] results in increased expression of and affects the localization of SERPINB5 protein (PMID 38598786)
- [Sodium Chloride co-treated with the compound] results in decreased expression of and affects the localization of SERPINB5 protein (PMID 38598786)
- [Sodium Chloride co-treated with the compound] results in decreased expression of SERPINB5 protein (PMID 38598786)
- [the compound co-treated with Furaldehyde] results in increased expression of and affects the localization of SERPINB6 protein (PMID 38598786)
- [Sodium Chloride co-treated with the compound] results in decreased expression of SERPINB6 protein (PMID 38598786)
- [Furaldehyde co-treated with the compound] results in increased expression of SERPINE1 protein (PMID 38598786)
- [Sodium Chloride co-treated with the compound] results in decreased expression of SERPINH1 protein (PMID 38598786)
- [Sodium Chloride co-treated with the compound] results in decreased expression of SET protein (PMID 38598786)
- [Sodium Chloride co-treated with the compound] results in decreased expression of SF1 protein (PMID 38598786)
- [Sodium Chloride co-treated with the compound] results in increased expression of and affects the localization of SF1 protein (PMID 38598786)
- [Sodium Chloride co-treated with the compound] results in decreased expression of SF3A1 protein (PMID 38598786)
- [Sodium Chloride co-treated with the compound] results in increased expression of and affects the localization of SF3A1 protein (PMID 38598786)
- [the compound co-treated with Furaldehyde] results in increased expression of and affects the localization of SF3B1 protein (PMID 38598786)
- [Sodium Chloride co-treated with the compound] results in increased expression of and affects the localization of SF3B1 protein (PMID 38598786)
- [Sodium Chloride co-treated with the compound] results in increased expression of and affects the localization of SF3B2 protein (PMID 38598786)
- [Sodium Chloride co-treated with the compound] results in decreased expression of and affects the localization of SFN protein (PMID 38598786)
- [Sodium Chloride co-treated with the compound] results in decreased expression of SFN protein (PMID 38598786)
- [the compound co-treated with Furaldehyde] results in increased expression of and affects the localization of SFPQ protein (PMID 38598786)
- [Sodium Chloride co-treated with the compound] results in decreased expression of SFPQ protein (PMID 38598786)
- [Sodium Chloride co-treated with the compound] results in increased expression of and affects the localization of SFPQ protein (PMID 38598786)
- [Sodium Chloride co-treated with the compound] results in decreased expression of SGTA protein (PMID 38598786)
- [Sodium Chloride co-treated with the compound] results in increased expression of and affects the localization of SGTA protein (PMID 38598786)
- [Furaldehyde co-treated with the compound] results in decreased expression of SH3GL1 protein (PMID 38598786)
- [the compound co-treated with Furaldehyde] results in increased expression of and affects the localization of SH3GLB2 protein (PMID 38598786)
- [Sodium Chloride co-treated with the compound] results in increased expression of and affects the localization of SH3GLB2 protein (PMID 38598786)
- [the compound co-treated with Furaldehyde] results in increased expression of and affects the localization of SHMT2 protein (PMID 38598786)
- [Sodium Chloride co-treated with the compound] results in increased expression of and affects the localization of SLC16A1 protein (PMID 38598786)
- [Furaldehyde co-treated with the compound] results in decreased expression of SLC16A3 protein (PMID 38598786)
- [Sodium Chloride co-treated with the compound] results in decreased expression of SLC16A3 protein (PMID 38598786)
- [Sodium Chloride co-treated with the compound] results in increased expression of and affects the localization of SLC16A3 protein (PMID 38598786)
- [Sodium Chloride co-treated with the compound] results in increased expression of and affects the localization of SLC1A5 protein (PMID 38598786)
- [Sodium Chloride co-treated with the compound] results in increased expression of and affects the localization of SLC2A1 protein (PMID 38598786)
- [Sodium Chloride co-treated with the compound] results in decreased expression of SLC3A2 protein (PMID 38598786)
- [Sodium Chloride co-treated with the compound] results in increased expression of and affects the localization of SLC3A2 protein (PMID 38598786)
- [Sodium Chloride co-treated with the compound] results in increased expression of and affects the localization of SLC44A1 protein (PMID 38598786)
- [Sodium Chloride co-treated with the compound] results in increased expression of and affects the localization of SLC44A2 protein (PMID 38598786)
- [Furaldehyde co-treated with the compound] results in decreased expression of SLC6A14 protein (PMID 38598786)
- [Sodium Chloride co-treated with the compound] results in increased expression of and affects the localization of SLC6A14 protein (PMID 38598786)
- [Sodium Chloride co-treated with the compound] results in decreased expression of SLC7A5 protein (PMID 38598786)
- [Sodium Chloride co-treated with the compound] results in increased expression of and affects the localization of SLC7A5 protein (PMID 38598786)
- [Sodium Chloride co-treated with the compound] results in increased expression of and affects the localization of SNAP23 protein (PMID 38598786)
- [Sodium Chloride co-treated with the compound] results in increased expression of and affects the localization of SNAP29 protein (PMID 38598786)
- [Sodium Chloride co-treated with the compound] results in decreased expression of SNCG protein (PMID 38598786)
- [Sodium Chloride co-treated with the compound] results in increased expression of and affects the localization of SNCG protein (PMID 38598786)
- [Sodium Chloride co-treated with the compound] results in decreased expression of and affects the localization of SND1 protein (PMID 38598786)
- [Sodium Chloride co-treated with the compound] results in increased expression of and affects the localization of SNRPA protein (PMID 38598786)
- [Sodium Chloride co-treated with the compound] results in decreased expression of SNRPA1 protein (PMID 38598786)
- [Furaldehyde co-treated with the compound] results in decreased expression of SNX1 protein (PMID 38598786)
- [Sodium Chloride co-treated with the compound] results in increased expression of and affects the localization of SNX3 protein (PMID 38598786)
- [Furaldehyde co-treated with the compound] results in decreased expression of SNX6 protein (PMID 38598786)
- [Sodium Chloride co-treated with the compound] results in decreased expression of and affects the localization of SNX6 protein (PMID 38598786)
- [Furaldehyde co-treated with the compound] results in increased expression of SOD2 protein (PMID 38598786)
- [Sodium Chloride co-treated with the compound] results in increased expression of SOD2 protein (PMID 38598786)
- [Sodium Chloride co-treated with the compound] results in decreased expression of and affects the localization of SPATS2L protein (PMID 38598786)
- [Sodium Chloride co-treated with the compound] results in decreased expression of SPATS2L protein (PMID 38598786)
- [Sodium Chloride co-treated with the compound] results in decreased expression of SPCS3 protein (PMID 38598786)
- [Sodium Chloride co-treated with the compound] results in increased expression of and affects the localization of SPRR1B protein (PMID 38598786)
- [Sodium Chloride co-treated with the compound] results in increased expression of and affects the localization of SPRR2D protein (PMID 38598786)
- [Sodium Chloride co-treated with the compound] results in increased expression of SPRR2D protein (PMID 38598786)
- [Furaldehyde co-treated with the compound] results in decreased expression of SPRR3 protein (PMID 38598786)
- [the compound co-treated with Furaldehyde] results in decreased expression of and affects the localization of SPRR3 protein (PMID 38598786)
- [the compound co-treated with Furaldehyde] results in decreased expression of and affects the localization of SPTAN1 protein (PMID 38598786)
- [Sodium Chloride co-treated with the compound] results in decreased expression of SPTAN1 protein (PMID 38598786)
- [Sodium Chloride co-treated with the compound] results in increased expression of and affects the localization of SPTBN1 protein (PMID 38598786)
- [Furaldehyde co-treated with the compound] results in decreased expression of SPTBN2 protein (PMID 38598786)
- [the compound co-treated with Furaldehyde] results in decreased expression of and affects the localization of SPTBN2 protein (PMID 38598786)
- [Sodium Chloride co-treated with the compound] results in decreased expression of and affects the localization of SPTBN2 protein (PMID 38598786)
- [the compound co-treated with Furaldehyde] results in increased expression of and affects the localization of SQOR protein (PMID 38598786)
- [Sodium Chloride co-treated with the compound] results in increased expression of and affects the localization of SRC protein (PMID 38598786)
- [Sodium Chloride co-treated with the compound] results in decreased expression of SRI protein (PMID 38598786)
- [Furaldehyde co-treated with the compound] results in decreased expression of SRP68 protein (PMID 38598786)
- [Sodium Chloride co-treated with the compound] results in increased expression of and affects the localization of SRP68 protein (PMID 38598786)
- [Sodium Chloride co-treated with the compound] results in increased expression of and affects the localization of SRP72 protein (PMID 38598786)
- [Sodium Chloride co-treated with the compound] results in increased expression of and affects the localization of SRRM1 protein (PMID 38598786)
- [Sodium Chloride co-treated with the compound] results in increased expression of and affects the localization of SRRT protein (PMID 38598786)
- [Sodium Chloride co-treated with the compound] results in decreased expression of SRSF1 protein (PMID 38598786)
- [Sodium Chloride co-treated with the compound] results in increased expression of and affects the localization of SRSF10 protein (PMID 38598786)
- [Sodium Chloride co-treated with the compound] results in decreased expression of SRSF2 protein (PMID 38598786)
- [Sodium Chloride co-treated with the compound] results in increased expression of and affects the localization of SRSF2 protein (PMID 38598786)
- [Sodium Chloride co-treated with the compound] results in increased expression of and affects the localization of SRSF3 protein (PMID 38598786)
- [Sodium Chloride co-treated with the compound] results in decreased expression of SRSF7 protein (PMID 38598786)
- [Sodium Chloride co-treated with the compound] results in increased expression of and affects the localization of SRSF7 protein (PMID 38598786)
- [Sodium Chloride co-treated with the compound] results in increased expression of SSBP1 protein (PMID 38598786)
- [Sodium Chloride co-treated with the compound] results in increased expression of and affects the localization of STAM protein (PMID 38598786)
- [Furaldehyde co-treated with the compound] results in decreased expression of STAT1 protein (PMID 38598786)

Compound: pyrogallol 1,3-dimethyl ether (MeSH C010120)
